BNIP1 (BCL2/adenovirus E1B 19kDa interacting protein 1)
Signalling relations curated in SPIKE. Organism: Homo sapiens.

Interacts with: CCNK (IP) [PMID 16713569]